Exosome complex, Dis3 variant
Organism: Mus musculus
Complex Portal accession: CPX-598
Also called: Nuclear exosome complex, Rrp44 variant
Assembly: Heterodecamer

3-prime to 5-prime exo- and endoribonuclease complex that is involved in RNA maturation and degradation which include the removal of unstable and aberrant transcripts and may also regulate the levels of specific transcripts in response to environmental factors. Restricted to processing linear and circular single-stranded RNAs only. RNAs with complex secondary structures, particularly at the 3-prime end of the molecule, may have to be unwound or pre-processed by co-factors prior to entering the complex. Although some RNAs may be targeted directly to the catalytic subunit, the majority of substrates enter the barrel-like structure of the exosome through a pore at the centre of the cap and are threaded through the central channel in a 3-prime to 5-prime orientation. The ribonuclease activity of the catalytic subunit facilitates the degradation process. A number of different exosome variants exist in the cell that are distinguished by the inclusion of their respective catalytic subunit(s): the main cytoplasmic exosome with DIS3L (CPX-596) or DIS3L and EXOSC10 (CPX-601), the main nuclear exosome with DIS3 and EXOSC10 (CPX-594), the nucleolar exosome with EXOSC10 (CPX-595) and a rare variant found in both, the nucleus and cytosol, (this complex).

Properties: The RNA exosome contains a catalytically inactive but evolutionarily conserved core complex of 9 subunits (Exo-9). This barrel-shaped Exo-9 is formed by a hexameric ring of RNase PH domain-containing subunits Exosc4 (RRP41) - Exosc9 (Rrp45), Exosc5 (Rrp46) - Exosc8 (Rrp43) and Exosc6 (Mtr3) - Exosc7 (Rrp42), and a peripheral cap consisting of S1 domain-containing components Exosc1 (Csl4), Exosc2 (Rrp4) and Exosc3 (Rrp40) located on the top of the ring structure. Exo-9 has no exoribonuclease activity although an active site created in the binding surface of Exosc4-Exosc9 may provide very low phosphorolytic activity. Exo-9 facilitates the binding and presentation of RNA for ribonucleolysis and serves as a scaffold for the association with the catalytic subunit. Full ribonuclease activity is only achieved when Dis3 (Rrp44) binds to the base of Exo-9.

Gene Ontology: 3'-5'-exoribonuclease activity (GO:0000175); endoribonuclease activity, producing 5'-phosphomonoesters (GO:0016891); RNA processing (GO:0006396); RNA binding (GO:0003723); exosome (RNase complex) (GO:0000178); RNA catabolic process (GO:0006401); cytosol (GO:0005829); nucleus (GO:0005634)

Components:
- magnesium(2+) (CHEBI:18420), 2 copies
- Exosc3 (Exosome complex component RRP40, UniProt Q7TQK4), 1 copy
- Exosc6 (Exosome complex component MTR3, UniProt Q8BTW3), 1 copy
- Exosc2 (Exosome complex component RRP4, UniProt Q8VBV3), 1 copy
- Exosc4 (Exosome complex component RRP41, UniProt Q921I9), 1 copy
- Exosc5 (Exosome complex component RRP46, UniProt Q9CRA8), 1 copy
- Dis3 (Exosome complex exonuclease RRP44, UniProt Q9CSH3), 1 copy
- Exosc7 (Exosome complex exonuclease RRP42, UniProt Q9D0M0), 1 copy
- Exosc8 (Exosome complex component RRP43, UniProt Q9D753), 1 copy
- Exosc1 (Exosome complex component CSL4, UniProt Q9DAA6), 1 copy
- Exosc9 (Exosome complex component RRP45, UniProt Q9JHI7), 1 copy

Ligands: manganese(2+) (Mn2+, CHEBI:29035): can replace Mg2+ as cofactor
EC: 3.1.26, 3.1.13
Evidence: biological system reconstruction evidence based on inference from background scientific knowledge used in manual assertion (ECO:0005547)
References: PMID 20531386, PMID 17174896, PMID 26726035, PMID 23352926, PMID 24525139, PMID 23910895